Curated chemical-gene interactions, Comparative Toxicogenomics Database
Organism: organism not stated

Interactions in context:
- ABCG2 protein results in increased export of the compound analog (PMID 25542188)

Compound: pheophorbide a (MeSH C032623)
